Target: NOA1
Organism: Homo sapiens
Identifier: Q8NC60
Protein name: Nitric oxide-associated protein 1

Regulation collected from pathway and interaction resources:
1. FOXP3 (Forkhead box protein P3) regulates transcription of NOA1 [HTRIdb; PMID 20554955]
2. Binding partners, no direction known: ABCB8 [HPRD, SPIKE; PMID 16169070, 17145710]; ABCF3 [HPRD, SPIKE; PMID 16169070]; AIFM1 [HPRD, SPIKE; PMID 16169070, 17145710]; ARF1 [HPRD, SPIKE; PMID 16169070, 17145710]; COL9A2 [HPRD, SPIKE; PMID 16169070, 17145710]; H1-0 [HPRD, SPIKE; PMID 16169070, 17145710]; HSPA8 [HPRD, SPIKE; PMID 16169070, 17145710]; MPP3 [HPRD, SPIKE; PMID 16169070, 17145710]; NFU1 [HPRD, SPIKE; PMID 16169070, 17145710]; WDR18 [HPRD, SPIKE; PMID 16169070, 17145710]

Intercellular roles and location: intracellular